Molecular mechanism of circHMGCS1: regulating miR-503-5p to control IGF signaling by functioning as a ceRNA
CircHMGCS1 Promotes Hepatoblastoma Cell Proliferation by Regulating the IGF Signaling Pathway and Glutaminolysis. Ni Zhen, et al. Theranostics. 2019;9(3):900-919. PMC6376477, F11

Molecular mechanism of circHMGCS1: regulating miR-503-5p to control IGF signaling by functioning as a ceRNA. Black arrow indicates the relationship demonstrated in our study. Green arrow indicates the relationship reported by other researches.

Candidate Homo sapiens genes, from OCR of the figure and alias matching: IGF2, GLS, IGF1R
